Ubiquinone biosynthesis in Campylobacter jejuni subsp. jejuni serotype O:6 (strain 81116 / NCTC 11828)

Class: Cofactor biosynthesis

Member: Ubiquinone/menaquinone biosynthesis C-methyltransferase UbiE, gene ubiE (C8J_0301), UniProt A8FKB3, EC 2.1.1.163, 2.1.1.201
  a 2-demethylmenaquinol + S-adenosyl-L-methionine = a menaquinol + S-adenosyl-L-homocysteine + H(+) [RHEA:42640]
  a 2-methoxy-6-(all-trans-polyprenyl)benzene-1,4-diol + S-adenosyl-L-methionine = a 5-methoxy-2-methyl-3-(all-trans-polyprenyl)benzene-1,4-diol + S-adenosyl-L-homocysteine + H(+) [RHEA:28286]
  Evidence for the pathway: by sequence model
